a ganglioside GA1 + GDP-beta-L-fucose = a ganglioside Fuc-GA1 + GDP + H(+)
Rhea reaction RHEA:48320

Left side:
- a ganglioside GA1 [β-D-galactosyl-(1→3)-N-acetyl-β-D-galactosaminyl-(1→4)-β-D-galactosyl-(1→4)-β-D-glucosyl-(1↔1')-Cer]: CHEBI:88069; formula C30H50N2O23R2, charge 0; SMILES *C(=O)N[C@@H](CO[C@@H]1O[C@H](CO)[C@@H](O[C@@H]2O[C@H](CO)[C@H](O[C@@H]3O[C@H](CO)[C@H](O)[C@H](O[C@@H]4O[C@H](CO)[C@H](O)[C@H](O)[C@H]4O)[C@H]3NC(C)=O)[C@H](O)[C@H]2O)[C@H](O)[C@H]1O)[C@@H](*)O
- GDP-beta-L-fucose [GDP-β-L-fucose(2−)]: CHEBI:57273; formula C16H23N5O15P2, charge -2; SMILES C[C@@H]1O[C@H](OP(=O)([O-])OP(=O)([O-])OC[C@H]2O[C@@H](n3cnc4c(=O)[nH]c(N)nc43)[C@H](O)[C@@H]2O)[C@@H](O)[C@H](O)[C@@H]1O
Right side:
- a ganglioside Fuc-GA1 [α-L-Fuc-(1→2)-β-D-Gal-(1→3)-β-D-GalNAc-(1→4)-β-D-Gal-(1→4)-β-D-Glc-Cer]: CHEBI:90262; formula C36H60N2O27R2, charge 0; SMILES *C(=O)N[C@@H](CO[C@@H]1O[C@H](CO)[C@@H](O[C@@H]2O[C@H](CO)[C@H](O[C@@H]3O[C@H](CO)[C@H](O)[C@H](O[C@@H]4O[C@H](CO)[C@H](O)[C@H](O)[C@H]4O[C@@H]4O[C@@H](C)[C@@H](O)[C@@H](O)[C@@H]4O)[C@H]3NC(C)=O)[C@H](O)[C@H]2O)[C@H](O)[C@H]1O)[C@@H](*)O
- GDP [GDP(3−)]: CHEBI:58189; formula C10H12N5O11P2, charge -3; SMILES Nc1nc2c(ncn2[C@@H]2O[C@H](COP(=O)([O-])OP(=O)([O-])[O-])[C@@H](O)[C@H]2O)c(=O)[nH]1
- H(+) [hydron]: CHEBI:15378; formula H, charge 1; SMILES [H+]
Reaction SMILES (left to right): *C(=O)N[C@@H](CO[C@@H]1O[C@H](CO)[C@@H](O[C@@H]2O[C@H](CO)[C@H](O[C@@H]3O[C@H](CO)[C@H](O)[C@H](O[C@@H]4O[C@H](CO)[C@H](O)[C@H](O)[C@H]4O)[C@H]3NC(C)=O)[C@H](O)[C@H]2O)[C@H](O)[C@H]1O)[C@@H](*)O.C[C@@H]1O[C@H](OP(=O)([O-])OP(=O)([O-])OC[C@H]2O[C@@H](N3/C=N\C4=C3N=C(N)NC4=O)[C@H](O)[C@@H]2O)[C@@H](O)[C@H](O)[C@@H]1O>>*C(=O)N[C@@H](CO[C@@H]1O[C@H](CO)[C@@H](O[C@@H]2O[C@H](CO)[C@H](O[C@@H]3O[C@H](CO)[C@H](O)[C@H](O[C@@H]4O[C@H](CO)[C@H](O)[C@H](O)[C@H]4O[C@@H]4O[C@@H](C)[C@@H](O)[C@@H](O)[C@@H]4O)[C@H]3NC(C)=O)[C@H](O)[C@H]2O)[C@H](O)[C@H]1O)[C@@H](*)O.NC1=NC2=C(N=CN2[C@@H]2O[C@H](COP(=O)([O-])OP(=O)([O-])[O-])[C@@H](O)[C@H]2O)C(=O)N1.[H+]
Status: approved, chemically balanced.
Cross-references: Reactome R-HSA-9846332.2
General form of 1 reaction(s):
- a ganglioside GA1 (d18:1(4E)) + GDP-beta-L-fucose = a ganglioside Fuc-GA1 (d18:1(4E)) + GDP + H(+) (RHEA:77703)

Enzymes curated in Swiss-Prot (31 proteins, 23 organisms):
- Mus musculus (Mouse): Fut1, Galactoside alpha-(1,2)-fucosyltransferase 1 (O09160; physiological direction left-to-right; experimental; PMID:11368156, PMID:14967068); Fut2, Galactoside alpha-(1,2)-fucosyltransferase 2 (Q9JL27; physiological direction left-to-right; experimental; PMID:11018479, PMID:11368156, PMID:14967068)
- Alouatta belzebul (Red-handed howler monkey): FUT1, Galactoside alpha-(1,2)-fucosyltransferase 1 (Q866E1; physiological direction left-to-right; by similarity)
- Alouatta caraya (Black howler monkey): FUT1, Galactoside alpha-(1,2)-fucosyltransferase 1 (Q866E4; physiological direction left-to-right; by similarity)
- Aotus azarae (Azara's night monkey) (Simia azarae): FUT1, Galactoside alpha-(1,2)-fucosyltransferase 1 (Q866E6; physiological direction left-to-right; by similarity)
- Aotus nancymaae (Ma's night monkey): FUT1, Galactoside alpha-(1,2)-fucosyltransferase 1 (Q866E7; physiological direction left-to-right; by similarity)
- Ateles belzebuth (White-bellied spider monkey): FUT1, Galactoside alpha-(1,2)-fucosyltransferase 1 (Q866C7; physiological direction left-to-right; by similarity)
- Bos taurus (Bovine): FUT1, Galactoside alpha-(1,2)-fucosyltransferase 1 (F6Q1T7; physiological direction left-to-right; by similarity); FUT2, Galactoside alpha-(1,2)-fucosyltransferase 2 (Q28113; physiological direction left-to-right; by similarity)
- Gorilla gorilla gorilla (Western lowland gorilla): FUT2, Galactoside alpha-(1,2)-fucosyltransferase 2 (O77486; physiological direction left-to-right; by similarity); FUT1, Galactoside alpha-(1,2)-fucosyltransferase 1 (Q9TUD4; physiological direction left-to-right; by similarity)
- Homo sapiens (Human): FUT1, Galactoside alpha-(1,2)-fucosyltransferase 1 (P19526; physiological direction left-to-right; by similarity); FUT2, Galactoside alpha-(1,2)-fucosyltransferase 2 (Q10981; physiological direction left-to-right; by similarity)
- Hylobates lar (Lar gibbon) (White-handed gibbon): FUT2, Galactoside alpha-(1,2)-fucosyltransferase 2 (Q9TTC7; physiological direction left-to-right; by similarity)
- Lagothrix lagotricha (Brown woolly monkey) (Humboldt's woolly monkey): FUT1, Galactoside alpha-(1,2)-fucosyltransferase 1 (Q866C9; physiological direction left-to-right; by similarity)
- Leontocebus fuscicollis (Brown-mantled tamarin) (Saguinus fuscicollis): FUT1, Galactoside alpha-(1,2)-fucosyltransferase 1 (Q866D2; physiological direction left-to-right; by similarity)
- Leontopithecus chrysomelas (Golden-headed lion tamarin) (Midas chrysomelas): FUT1, Galactoside alpha-(1,2)-fucosyltransferase 1 (Q866D6; physiological direction left-to-right; by similarity)
- Mico humeralifer (Black and white tassel-ear marmoset) (Callithrix humeralifera): FUT1, Galactoside alpha-(1,2)-fucosyltransferase 1 (Q866D9; physiological direction left-to-right; by similarity)
- Oryctolagus cuniculus (Rabbit): FUT1, Galactoside alpha-(1,2)-fucosyltransferase 1 (Q10979; physiological direction left-to-right; by similarity); FUT2, Galactoside alpha-(1,2)-fucosyltransferase 2 (Q10983; physiological direction left-to-right; by similarity)
- Pan troglodytes (Chimpanzee): FUT2, Galactoside alpha-(1,2)-fucosyltransferase 2 (O77485; physiological direction left-to-right; by similarity); FUT1, Galactoside alpha-(1,2)-fucosyltransferase 1 (Q9TUD6; physiological direction left-to-right; by similarity)
- Plecturocebus brunneus (Brown titi monkey) (Callicebus brunneus): FUT1, Galactoside alpha-(1,2)-fucosyltransferase 1 (Q866C5; physiological direction left-to-right; by similarity)
- Pongo pygmaeus (Bornean orangutan): FUT2, Galactoside alpha-(1,2)-fucosyltransferase 2 (O77487; physiological direction left-to-right; by similarity)
- Rattus norvegicus (Rat): Fut1, Galactoside alpha-(1,2)-fucosyltransferase 1 (Q10980; physiological direction left-to-right; by similarity); Fut2, Galactoside alpha-(1,2)-fucosyltransferase 2 (Q10984; physiological direction left-to-right; by similarity)
- Saimiri boliviensis boliviensis (Bolivian squirrel monkey): FUT1, Galactoside alpha-(1,2)-fucosyltransferase 1 (Q866F0; physiological direction left-to-right; by similarity)
- Saimiri sciureus (Common squirrel monkey): FUT1, Galactoside alpha-(1,2)-fucosyltransferase 1 (Q866F1; physiological direction left-to-right; by similarity)
- Sapajus apella (Brown-capped capuchin) (Cebus apella): FUT1, Galactoside alpha-(1,2)-fucosyltransferase 1 (Q866E8; physiological direction left-to-right; by similarity)
- Sus scrofa (Pig): FUT2, Galactoside alpha-(1,2)-fucosyltransferase 2 (Q10982; physiological direction left-to-right; by similarity); FUT1, Galactoside alpha-(1,2)-fucosyltransferase 1 (Q29043; physiological direction left-to-right; by similarity)

Literature: PMID:11368156, PMID:14967068
